Reaction: H2O + Rab1b-mantGTP <-> Phosphate + Rab1b-mantdGDP (SABIO-RK)

Legionella pneumophila: Acting on GTP to facilitate cellular and subcellular movement (EC 3.6.5), lepB (Q5ZSM7), RAB1B (Q9H0U4). Source: Reversible phosphocholination of Rab proteins by Legionella pneumophila effector proteins (PMID 22307087).
  - H2O + Rab1b-mantGTP => Phosphate + Rab1b-mantdGDP